Organism: Staphylococcus saprophyticus subsp. saprophyticus (strain ATCC 15305 / DSM 20229 / NCIMB 8711 / NCTC 7292 / S-41)

Member: PTS system MurNAc-GlcNAc-specific EIIBC component, gene SSP0594, UniProt Q49ZN7, EC 2.7.1.-
  N-acetyl-beta-D-muramate-(1->4)-N-acetyl-D-glucosamine(out) + N(pros)-phospho-L-histidyl-[protein] => 6-phospho-N-acetyl-beta-D-muramate-(1->4)-N-acetyl-D-glucosamine(in) + L-histidyl-[protein] [RHEA:66784]
  Location: Cell membrane; Multi-pass membrane protein
  Evidence for the pathway: by similarity

Pathway: peptidoglycan recycling (cell wall biogenesis) in Staphylococcus saprophyticus subsp. saprophyticus (strain ATCC 15305 / DSM 20229 / NCIMB 8711 / NCTC 7292 / S-41).
